Pdhb, pyruvate dehydrogenase (lipoamide) beta (Rattus norvegicus)
============================================================

Lipid-related gene in the LIPID MAPS Proteome Database (LMP013046). Gene ID 289950. UniProt P49432.

Alternate names: pyruvate dehydrogenase E1 component subunit beta, mitochondrial; PDHE1-B;
Map Location: 15p14
EC Number: 1.2.4.1
Catalytic Activity: Pyruvate + [dihydrolipoyllysine-residue acetyltransferase] lipoyllysine = [dihydrolipoyllysine-residue acetyltransferase] S-acetyldihydrolipoyllysine + CO(2).
Cofactor: Name=thiamine diphosphate; Xref=ChEBI:CHEBI:58937; Evidence= ;
Function: The pyruvate dehydrogenase complex catalyzes the overall conversion of pyruvate to acetyl-CoA and CO(2), and thereby links the glycolytic pathway to the tricarboxylic cycle
Subcellular Location: Mitochondrion matrix .
Subunit: Heterotetramer of two PDHA1 and two PDHB subunits. The heterotetramer interacts with DLAT, and is part of the multimeric pyruvate dehydrogenase complex that contains multiple copies of pyruvate dehydrogenase (E1), dihydrolipoamide acetyltransferase (DLAT, E2) and lipoamide dehydrogenase (DLD, E3). These subunits are bound to an inner core composed of about 48 DLAT and 12 PDHX molecules (By similarity)
KEGG pathways: Carbon metabolism; Citrate cycle (TCA cycle); Glycolysis / Gluconeogenesis; HIF-1 signaling pathway; Metabolic pathways; Pyruvate metabolism; Pyruvate oxidation, pyruvate => acetyl-CoA
Reactome pathways: Metabolism; Pyruvate metabolism; Pyruvate metabolism and Citric Acid (TCA) cycle; Regulation of pyruvate dehydrogenase (PDH) complex; The citric acid (TCA) cycle and respiratory electron transport
GO function: pyruvate dehydrogenase (acetyl-transferring) activity (IDA); pyruvate dehydrogenase activity (ISS)
GO process: acetyl-CoA biosynthetic process from pyruvate (IDA); glucose metabolic process (IEA); tricarboxylic acid cycle (ISS)
GO component: extracellular vesicular exosome (IEA); mitochondrion (IDA); nucleus (IEA); pyruvate dehydrogenase complex (IDA)
Domains: Pyruvate dehydrogenase E1 component subunit beta; Thiamin diphosphate-binding fold; Transketolase, C-terminal; Transketolase, C-terminal/Pyruvate-ferredoxin oxidoreductase, domain II; Transketolase-like, pyrimidine-binding domain